Metabolic Reprogramming of Immune Cells in the Hypoxic Tumor Microenvironment
Metabolic reprogramming and therapeutic resistance in primary and metastatic breast cancer. Shan Liu, et al. Mol Cancer. 2024;23(NA). PMC11580516, F2

Metabolic Reprogramming of Immune Cells in the Hypoxic Tumor Microenvironment.Under hypoxic conditions, immune cells undergo metabolic shifts that foster immunosuppression and drug resistance. TAMs rely on glycolysis and OXPHOS, generating ROS to mediate immunosuppression. B and T cells display altered glucose and glutamine metabolism, resulting in the upregulation of immunosuppressive factors such as IL-10, CD137, and CD125. TANs and MDSCs, through VISTA and associated pathways, promote immune evasion. CAFs export lactate via MCT4, activating the TGF-β1/p38 MAPK pathway, which reinforces tumor resistance

Automatic matches of the figure's words to Homo sapiens gene names (unchecked): ARG1, CXCL2, IL16, MIR210, HIF1A, HDAC1, IFNG, TNF, STAT3
